RHEA:12008: [G-protein-coupled receptor] kinase

Enzyme classification: EC 2.7.11.16, [G-protein-coupled receptor] kinase
Equation: [G protein-coupled receptor] + ATP = [G protein-coupled receptor]-phosphate + ADP + H(+)
Left side:
- [G protein-coupled receptor]: GENERIC:11260; reactive part hydroxy group (CHEBI:43176)
- ATP [ATP(4−)]: CHEBI:30616; formula C10H12N5O13P3, charge -4; SMILES Nc1ncnc2c1ncn2[C@@H]1O[C@H](COP(=O)([O-])OP(=O)([O-])OP(=O)([O-])[O-])[C@@H](O)[C@H]1O
Right side:
- [G protein-coupled receptor]-phosphate: GENERIC:11261; reactive part phosphate group (CHEBI:68546)
- ADP [ADP(3−)]: CHEBI:456216; formula C10H12N5O10P2, charge -3; SMILES Nc1ncnc2c1ncn2[C@@H]1O[C@H](COP(=O)([O-])OP(=O)([O-])[O-])[C@@H](O)[C@H]1O
- H(+) [hydron]: CHEBI:15378; formula H, charge 1; SMILES [H+]
Reaction SMILES (left to right): *O[H].NC1=NC=NC2=C1N=CN2[C@@H]1O[C@H](COP(=O)([O-])OP(=O)([O-])OP(=O)([O-])[O-])[C@@H](O)[C@H]1O>>*OP(=O)([O-])[O-].NC1=NC=NC2=C1N=CN2[C@@H]1O[C@H](COP(=O)([O-])OP(=O)([O-])[O-])[C@@H](O)[C@H]1O.[H+]
Status: approved, chemically balanced.
Gene Ontology function: GO:0004703 G protein-coupled receptor kinase activity
Cross-references: MetaCyc 2.7.11.16-RXN

Enzymes curated in Swiss-Prot (25 proteins, 9 organisms):
- Bos taurus (Bovine): GRK2, G protein-coupled receptor kinase 2 (P21146; physiological direction left-to-right; by similarity); GRK3, G protein-coupled receptor kinase 3 (P26818; physiological direction left-to-right; experimental; PMID:10508278); GRK5, G protein-coupled receptor kinase 5 (P43249)
- Homo sapiens (Human): GRK2, G protein-coupled receptor kinase 2 (P25098; physiological direction left-to-right; experimental; PMID:21799898, PMID:23077507, PMID:33859231, PMID:39138140, PMID:40384633, PMID:14976224, PMID:16179383, PMID:19306925); GRK4, G protein-coupled receptor kinase 4 (P32298; experimental; PMID:16338988, PMID:19520868); GRK5, G protein-coupled receptor kinase 5 (P34947); GRK3, G protein-coupled receptor kinase 3 (P35626; physiological direction left-to-right; experimental; PMID:21799898, PMID:33859231); GRK6, G protein-coupled receptor kinase 6 (P43250; experimental; PMID:19423652)
- Mus musculus (Mouse): Grk4, G protein-coupled receptor kinase 4 (O70291; by similarity); Grk6, G protein-coupled receptor kinase 6 (O70293; experimental; PMID:38883814); Grk3, G protein-coupled receptor kinase 3 (Q3UYH7; physiological direction left-to-right; experimental; PMID:33886552, PMID:38883814); Grk5, G protein-coupled receptor kinase 5 (Q8VEB1); Grk2, G protein-coupled receptor kinase 2 (Q99MK8; physiological direction left-to-right; experimental; PMID:33886552, PMID:38883814, PMID:39138140)
- Caenorhabditis briggsae: grk-1, G protein-coupled receptor kinase 1 (Q622Z7)
- Caenorhabditis elegans: grk-1, G protein-coupled receptor kinase 1 (Q09537); grk-2, G protein-coupled receptor kinase 2 (Q09639)
- Didelphis virginiana (North American opossum) (Didelphis marsupialis virginiana): GRK2, G protein-coupled receptor kinase 2 (O97627; physiological direction left-to-right; by similarity)
- Drosophila melanogaster (Fruit fly): Gprk1, G protein-coupled receptor kinase 1 (P32865); Gprk2, G protein-coupled receptor kinase 2 (P32866)
- Mesocricetus auratus (Golden hamster): GRK2, G protein-coupled receptor kinase 2 (Q64682; physiological direction left-to-right; by similarity)
- Rattus norvegicus (Rat): Grk2, G protein-coupled receptor kinase 2 (P26817; physiological direction left-to-right; by similarity); Grk3, G protein-coupled receptor kinase 3 (P26819; physiological direction left-to-right; by similarity); Grk4, G protein-coupled receptor kinase 4 (P70507; by similarity); Grk6, G protein-coupled receptor kinase 6 (P97711; by similarity); Grk5, G protein-coupled receptor kinase 5 (Q62833)

Literature: PMID:18193069, PMID:14654303, PMID:8288567, PMID:16676577, PMID:8120045
